Mitochondrial pyruvate carrier deficiency
KEGG disease H02197
Category: Inherited metabolic disorder

Mitochondrial pyruvate carrier deficiency is an autosomal recessive metabolic disorder characterized by delayed psychomotor development. Patients present with severe lactic acidosis, normal lactate/pyruvate ratios and normal pyruvate dehydrogenase activity. Mitochondrial pyruvate carrier mediates the proton symport of pyruvate across the inner mitochondrial membrane, and plays a key role in glycolysis and gluconeogenesis.

[Genes]
* BRP44L (mitochondrial pyruvate carrier 1)

[Classification]
* Human diseases in ICD-11 classification > 05 Endocrine, nutritional or metabolic diseases > Metabolic disorders > Inborn errors of metabolism > 5C53  Inborn errors of energy metabolism

[Cross-references]
* ICD-11: 5C53.0Y
* OMIM: 614741

[References]
* Bricker DK et al. A mitochondrial pyruvate carrier required for pyruvate uptake in yeast, Drosophila, and humans. Science 337:96-100 (2012) doi:10.1126/science.1218099
* Brivet M et al. Impaired mitochondrial pyruvate importation in a patient and a fetus at risk. Mol Genet Metab 78:186-92 (2003) doi:10.1016/s1096-7192(03)00016-7
* McCommis KS and Finck BN. Mitochondrial pyruvate transport: a historical perspective and future research directions. Biochem J 466:443-54 (2015) doi:10.1042/BJ20141171
